MNXR202228: reaction in the MetaNetX namespace

Reaction: prosolanapyrone III = solanapyrone D
Mass and charge balanced.
Compounds:
- prosolanapyrone III (MNXM3086; chebi:63164), C18H22O4, charge 0, SMILES C/C=C/C=C/CCCC/C=C/C1=CC(OC)=C(C=O)C(=O)O1
- solanapyrone D (MNXM82406; chebi:38240), C18H22O4, charge 0, SMILES COC1=C(C=O)C(=O)OC([C@H]2[C@@H]3CCCC[C@H]3C=C[C@H]2C)=C1

The same reaction in each source database:
- Rhea 75143: prosolanapyrone III = solanapyrone D
